RHEA:20229: 2,3-dihydroxybenzoate + ATP + H(+) = 2,3-dihydroxybenzoyl-5'-AMP + diphosphate

Left side:
- 2,3-dihydroxybenzoate: CHEBI:36654; formula C7H5O4, charge -1; SMILES O=C([O-])c1cccc(O)c1O
- ATP [ATP(4−)]: CHEBI:30616; formula C10H12N5O13P3, charge -4; SMILES Nc1ncnc2c1ncn2[C@@H]1O[C@H](COP(=O)([O-])OP(=O)([O-])OP(=O)([O-])[O-])[C@@H](O)[C@H]1O
- H(+) [hydron]: CHEBI:15378; formula H, charge 1; SMILES [H+]
Right side:
- 2,3-dihydroxybenzoyl-5'-AMP [2,3-dihydroxybenzoyl 5'-adenylate(1−)]: CHEBI:57417; formula C17H17N5O10P, charge -1; SMILES Nc1ncnc2c1ncn2[C@@H]1O[C@H](COP(=O)([O-])OC(=O)c2cccc(O)c2O)[C@@H](O)[C@H]1O
- diphosphate [diphosphate(3−)]: CHEBI:33019; formula HO7P2, charge -3; SMILES O=P([O-])([O-])OP(=O)([O-])O
Reaction SMILES (left to right): O=C([O-])C1=CC=CC(O)=C1O.NC1=NC=NC2=C1N=CN2[C@@H]1O[C@H](COP(=O)([O-])OP(=O)([O-])OP(=O)([O-])[O-])[C@@H](O)[C@H]1O.[H+]>>NC1=NC=NC2=C1N=CN2[C@@H]1O[C@H](COP(=O)([O-])OC(=O)C2=C(O)C(O)=CC=C2)[C@@H](O)[C@H]1O.O=P([O-])([O-])OP(=O)([O-])O
Status: approved, chemically balanced.
Cross-references: EcoCyc DHBAMPLIG-RXN; MetaCyc DHBAMPLIG-RXN; KEGG R01504
Comment: RHEA:20229 part of RHEA:61652

Literature: PMID:2531000, PMID:9214294, PMID:11112537, PMID:10688898, PMID:11112781
